# Reduced folate transporter 1
Class: transporter
Family: SLC19 family of vitamin transporters
Genes: human SLC19A1; mouse Slc19a1; rat Slc19a1

Ligands:
1. Approved drug: methotrexate (inhibitor, inhibition; pKi 5.3; human; PMID 15615544)
2. compound 9 [PMID: 15615544] (inhibitor, inhibition; pKi 6.6; human; PMID 15615544)
3. [3H]folic acid (non-selective; human; PMID 9525913)
4. [3H]methotrexate (non-selective; human; PMID 9525913)